MNXR192611: UDP-alpha-D-galactose:N-acylsphingosine D-galactosyltransferase

Reaction: UDP + Galactosylceramide = UDP-alpha-D-galactose + N-Acylsphingosine
Not balanced or not checked.
Compounds:
- UDP (MNXM1102128; chebi:58223), C9H11N2O12P2, charge -3, SMILES O=C1C=CN([C@@H]2O[C@H](COP(=O)([O-])OP(=O)([O-])[O-])[C@@H](O)[C@H]2O)C(=O)N1
- Galactosylceramide (MNXM1105960; keggC:C02686), C25H46NO8*, charge 0, SMILES [*]C(=O)N[C@@H](CO[C@@H]1O[C@H](CO)[C@H](O)[C@H](O)[C@H]1O)[C@H](O)/C=C/CCCCCCCCCCCCC
- UDP-alpha-D-galactose (MNXM1104754; chebi:66914), C15H22N2O17P2, charge -2, SMILES O=C1C=CN([C@@H]2O[C@H](COP(=O)([O-])OP(=O)([O-])O[C@H]3O[C@H](CO)[C@H](O)[C@H](O)[C@H]3O)[C@@H](O)[C@H]2O)C(=O)N1
- N-Acylsphingosine (MNXM1105908; keggC:C00195), C19H36NO3*, charge 0, SMILES [*]C(=O)N[C@@H](CO)[C@H](O)/C=C/CCCCCCCCCCCCC
EC numbers: 2.4.1.47 (N-acylsphingosine galactosyltransferase)

The same reaction in each source database:
- KEGG R01500 (UDP-alpha-D-galactose:N-acylsphingosine D-galactosyltransferase): UDP-alpha-D-galactose + N-Acylsphingosine <=> UDP + Galactosylceramide
